A KEGG ortholog group

Functional classification:
KEGG Orthology (KO) > Not Included in Pathway or Brite > Unclassified: genetic information processing > Viral proteins

Name of this ortholog: Vibrio phage peptidase HslV family
KEGG ortholog K26824
